A compound

## Properties
* Formula: C5H4N4O2S
* Exact mass: 184.0055
* Mol weight: 184.18

## Reactions
* 6-Mercaptopurine + 2 H2O + 2 Oxygen <=> this compound + 2 Hydrogen peroxide (R08235, EC 1.17.3.2)

## Pathways
* Drug metabolism - other enzymes (map00983)

This compound is 6-Thiourate.
KEGG compound C16613
Also called: 6-Thiouric acid

## Cross-references
* CAS: 2002-60-0
* PubChem: 51090939
* NIKKAJI: J366.929G
